GppppG (cpd00925) in ModelSEED biochemistry

formula C20H24N10O21P4, charge -4, mass 864.0; SMILES Nc1nc2c(ncn2[C@@H]2O[C@H](COP(=O)([O-])OP(=O)([O-])OP(=O)([O-])OP(=O)([O-])OC[C@H]3O[C@@H](n4cnc5c(=O)[nH]c(N)nc54)[C@H](O)[C@@H]3O)[C@@H](O)[C@H]2O)c(=O)[nH]1; InChIKey OLGWXCQXRSSQPO-MHARETSRSA-J

Synonyms: bis(5'-guanosyl) tetraphosphate; Bis(5'-guanosyl) tetraphosphate; Gp4G; P(1),P(4)-bis(5'-guanosyl) tetraphosphate; P(1),P(4)-bis(5'-guanosyl) tetraphosphate anion; P1,P4-Bis(5'-guanosyl) tetraphosphate; P1,P4-bis(5'-guanosyl) tetraphosphate

KEGG C01261; MetaCyc CPD-609; ChEBI 57553; BiGG gp4g

Formed in:
- 2 GTP + H+ <=> PPi + GppppG (rxn00009, EC 2.7.7.45)
- GDP + GTP + H+ <=> Phosphate + GppppG (rxn09564)
Consumed in:
- H2O + GppppG => GTP + 2 H+ + GMP (rxn00918, EC 3.6.1.17)
- H2O + GppppG => 2 GDP + 2 H+ (rxn08667)
- GppppG => GTP + GMP (rxn30588, EC 3.6.1.17-)